Ribosomal proteins (Ribosomal proteins (RPLs & RPSS))
Signalling relations curated in SPIKE. Organism: Homo sapiens.

- Family with members: RPL3, RPL3L, RPL4, RPL5, RPL14, RPL35A, RPL34, RPL37, RPL36AL, RPS15A, RPS15, RPL28, RPL23, RPL29, RPL31, RPL32, RPL10A, RPS17, RPS16, RPL36, RPL30, RPL27, RPL26, RPL27A, RPS19, RPS2, RPS18, RPL13A, RPS21, RPL24, RPS3, RPS20, RPS23, RPLP2, RPL22, RPL23A, FAU, RPL18A, RPL19, RPL21, RPS4Y1, RPS4X, RPS6, RPS5, RPS3A, RPL17, RPL15, RPL18, RPL13, RPL11, RPSA, RPL12, RPL9, RPL10, RPL8, RPL26L1, RPS27A, RPS28, RPS26, RPS27, RPS29, RPLP1, RPLP0, RPS11, RPL36A, RPS10, RPS9, RPL41, RPS8, RPL35, RPS25, RPS7, RPL38, RPS24, RPL39, RPL37A, RPL7A, RPL7, RPL6, RPS14, RPS13, RPS12